Type: protein
Organism: Homo sapiens

Curated causal relations that act on it:
AKT1 (RAC-alpha serine/threonine-protein kinase) up-regulates the activity of [this protein] by phosphorylation at Thr125 (GFGSKVTtHPLAKDK).
  Evidence (PMID 32858971): Using a proteomic approach, we identified on DJ-1 a novel threonine phosphorylation (T125) that was found, by the in-silico tool scansite 4, as part of a putative Akt consensus.  Deglycase activity of DJ-1 on histones proteins, investigated by coupling 2D tau gel with LC-MS/MS and 2D-TAU (Triton-Acid-Urea)-Western blot, was found correlated with its phosphorylation status that, in turn, depends from Akt activation.

MAPKAPK5 (MAP kinase-activated protein kinase 5) up-regulates the activity of [this protein] by phosphorylation.
  Evidence (PMID 25383140; Homo sapiens): PRAK preferentially colocalizes with DJ-1 and leads to DJ-1 activation, which in turn facilitates DJ-1 to sequester Daxx in the nucleus, preventing oxidative stress induced cell death. These data clearly demonstrate a PRAK dependent phosphorylation of DJ-1.

PRKN (E3 ubiquitin-protein ligase parkin) destabilizes [this protein] by ubiquitination.
  Evidence (PMID 17846173; Homo sapiens): Together, these results demonstrate that parkin selectively recognizes and ubiquitinates misfolded DJ-1 in vivo.

Regulated entity: PARK7
Identifier: Q99497
Protein name: Parkinson disease protein 7